Curated chemical-gene interactions, Comparative Toxicogenomics Database
Organism: Schistosoma mansoni

The compound results in decreased activity of protein:
- ACHE (PMID 15811534)

Compound: Physostigmine (MeSH D010830)
